Pathway: AMP biosynthesis via de novo pathway
Organism: Xanthomonas euvesicatoria pv. vesicatoria (strain 85-10) (Xanthomonas campestris pv. vesicatoria)

Class: Purine metabolism

Sub-pathway: AMP from IMP
Step 1 of 2: Adenylosuccinate synthetase, gene purA (XCV1178), UniProt Q3BWF4, EC 6.3.4.4
  IMP + L-aspartate + GTP = N(6)-(1,2-dicarboxyethyl)-AMP + GDP + phosphate + 2 H(+) [RHEA:15753]
  Cofactors: Mg(2+)
  Location: Cytoplasm
  Function: Plays an important role in the de novo pathway of purine nucleotide biosynthesis. Catalyzes the first committed step in the biosynthesis of AMP from IMP.
  Evidence for the pathway: by sequence model
